# 4-(Cytidine 5'-diphospho)-2-C-methyl-D-erythritol
KEGG compound C11435

[Properties]
Formula: C14H25N3O14P2
Exact mass: 521.0812
Mol weight: 521.31

[Reactions]
2-C-Methyl-D-erythritol 4-phosphate + CTP <=> 4-(Cytidine 5'-diphospho)-2-C-methyl-D-erythritol + Diphosphate (R05633, EC 2.7.7.60)
4-(Cytidine 5'-diphospho)-2-C-methyl-D-erythritol + ATP <=> 2-Phospho-4-(cytidine 5'-diphospho)-2-C-methyl-D-erythritol + ADP (R05634, EC 2.7.1.148)

[Pathways]
Terpenoid backbone biosynthesis (map00900)
Metabolic pathways (map01100)
Biosynthesis of secondary metabolites (map01110)

[Modules]
C5 isoprenoid biosynthesis, non-mevalonate pathway (M00096)

[Cross-references]
PubChem: 13607
ChEBI: 16578
KNApSAcK: C00034394
PDB-CCD: CDM[PDBj]
J-GLOBAL: J1.231.800F
